Organism: Rattus norvegicus
Source: CORUM 5.0

Subunits:
Fosl1
Junb

Complex: Fra1-JunB DNA-protein complex